# pyridoxal 5'-phosphate synthase
EC 1.4.3.5
Class: Oxidoreductases > Acting on the CH-NH2 group of donors > With oxygen as acceptor
Systematic name: pyridoxamine-5'-phosphate:oxygen oxidoreductase (deaminating)
Also called: pyridoxamine 5'-phosphate oxidase; pyridoxamine phosphate oxidase; pyridoxine (pyridoxamine)phosphate oxidase; pyridoxine (pyridoxamine) 5'-phosphate oxidase; pyridoxaminephosphate oxidase (EC 1.4.3.5: deaminating); PMP oxidase; pyridoxol-5'-phosphate:oxygen oxidoreductase (deaminating) (incorrect); pyridoxamine-phosphate oxidase; PdxH

[Reaction]
* (1) pyridoxamine 5'-phosphate + H2O + O2 = pyridoxal 5'-phosphate + NH3 + H2O2
* (2) pyridoxine 5'-phosphate + O2 = pyridoxal 5'-phosphate + H2O2

[Reactions in KEGG]
* Pyridoxine + Oxygen <=> Pyridoxal + Hydrogen peroxide (R01711)
* Pyridoxamine + H2O + Oxygen <=> Pyridoxal + Ammonia + Hydrogen peroxide (R01710)
* Pyridoxamine phosphate + H2O + Oxygen <=> Pyridoxal phosphate + Ammonia + Hydrogen peroxide (R00277)
* Pyridoxine phosphate + Oxygen <=> Hydrogen peroxide + Pyridoxal phosphate (R00278)

[Substrates]
* pyridoxamine 5'-phosphate; H2O; O2; pyridoxine 5'-phosphate

[Products]
* pyridoxal 5'-phosphate; NH3; H2O2

[Pathways]
* Vitamin B6 metabolism (map00750)
* Metabolic pathways (map01100)
* Microbial metabolism in diverse environments (map01120)

[Comment]
* A flavoprotein (FMN). In Escherichia coli, the cofactor pyridoxal 5'-phosphate is synthesized de novo by a pathway that involves EC 1.2.1.72 (erythrose-4-phosphate dehydrogenase), EC 1.1.1.290 (4-phosphoerythronate dehydrogenase), EC 2.6.1.52 (phosphoserine transaminase), EC 1.1.1.262 (4-hydroxythreonine-4-phosphate dehydrogenase), EC 2.6.99.2 (pyridoxine 5'-phosphate synthase) and EC 1.4.3.5 (with pyridoxine 5'-phosphate as substrate). N4'-Substituted pyridoxamine derivatives are also oxidized in reaction (1) to form pyridoxal 5-phosphate and the corresponding primary amine.

[Orthologs]
* pyridoxamine 5'-phosphate oxidase (pdxH, PNPO, K00275): human PNPO; budding yeast PDX3, YGR017W; Arabidopsis AT2G46580; E. coli pdxH
* pyridoxal 5'-phosphate synthase / NAD(P)H-hydrate epimerase (PPOX, K23998): Arabidopsis PPOX

[History]
* EC 1.4.3.5 created 1961, modified 2006

[References]
* Choi JD et al. Kinetic properties of pyridoxamine (pyridoxine)-5'-phosphate oxidase from rabbit liver. J Biol Chem 258:840-5 (1983) PMID:6822512
* WADA H and SNELL EE. The enzymatic oxidation of pyridoxine and pyridoxamine phosphates. J Biol Chem 236:2089-95 (1961) PMID:13782387
* Notheis C et al. Purification and characterization of the pyridoxol-5'-phosphate:oxygen oxidoreductase (deaminating) from Escherichia coli. Biochim Biophys Acta 1247:265-71 (1995) PMID:7696318
* Laber B et al. Vitamin B6 biosynthesis: formation of pyridoxine 5'-phosphate from 4-(phosphohydroxy)-L-threonine and 1-deoxy-D-xylulose-5-phosphate by PdxA and PdxJ protein. FEBS Lett 449:45-8 (1999) PMID:10225425
* Musayev FN et al. Structure and properties of recombinant human pyridoxine 5'-phosphate oxidase. Protein Sci 12:1455-63 (2003) PMID:12824491
* Safo MK et al. Structure of Escherichia coli pyridoxine 5'-phosphate oxidase in a tetragonal crystal form: insights into the mechanistic pathway of the enzyme. Acta Crystallogr D Biol Crystallogr 61:599-604 (2005) PMID:15858270
* Zhang Z and McCormick DB. Uptake and metabolism of N-(4'-pyridoxyl)amines by isolated rat liver cells. Arch Biochem Biophys 294:394-7 (1992) PMID:1567194
